Organism: Mus musculus

Ligands in cell-cell communication lists:
1. Cd48 (CD48 antigen): listed by CellChatDB v2, ConnectomeDB2025; CD48 signalling; cell-cell contact; PMID 26697006, 15870174
2. Fyn (Tyrosine-protein kinase Fyn): listed by CellTalkDB; PMID 15713798

Receptor: Cd244a